Curated chemical-gene interactions, Comparative Toxicogenomics Database
Organism: organism not stated

Interactions in context:
- 1,2-Dihydroxybenzene-3,5-Disulfonic Acid Disodium Salt inhibits the reaction [[Hypoxanthine co-treated with XDH protein] results in increased reduction of the compound] (PMID 9630350)
- 2-phenyl-4,4,5,5-tetramethylimidazoline-1-oxyl-3-oxide analog inhibits the reaction [[Hypoxanthine co-treated with XDH protein] results in increased reduction of the compound] (PMID 9630350)
- [Hypoxanthine co-treated with XDH protein] results in increased reduction of the compound (PMID 9630350)
- manganese(III)-tetrakis(4-benzoic acid)porphyrin inhibits the reaction [[Hypoxanthine co-treated with XDH protein] results in increased reduction of the compound] (PMID 9630350)
- Mn(III) 5,10,15,20-tetrakis(N-methylpyridinium-2-yl)porphyrin inhibits the reaction [[Hypoxanthine co-treated with XDH protein] results in increased reduction of the compound] (PMID 9630350)
- tempol inhibits the reaction [[Hypoxanthine co-treated with XDH protein] results in increased reduction of the compound] (PMID 9630350)

Effects on cell and tissue processes:
- the compound inhibits the reaction [Bleomycin results in increased DNA catabolic process] (PMID 7062279)
- the compound results in decreased electron transport chain (PMID 7062279)

Compound: Nitroblue Tetrazolium (MeSH D009580)
